A lipid-related gene of Drosophila melanogaster (LIPID MAPS Proteome Database).

Function: Essential for embryogenesis. Required for normal deposition of neutral lipids in the oocyte. {ECO:0000269 PubMed:12676093, ECO:0000269 PubMed:14550535}.
Similarity: Belongs to the perilipin family. {ECO:0000305}.
Subcellular Location: Cytoplasm. Lipid droplet. Note=Cytoplasm and on surface of neutral lipid storage droplets in oocytes. Colocalizes with Lsd-1 to the droplet surface in cells of fat bodies.
Tissue Specificity: Ubiquitous expression in early embryos. At stage 5 expression is restricted to the pole cells. At stage 11 expression is seen in the amnioserosa, refined to the fat body and midgut by stage 14. Also seen in the hindgut by the end of embryogenesis. Expression is seen in larval fat body (at protein level). {ECO:0000269 PubMed:12676093, ECO:0000269 PubMed:14550535}.
GO process: imaginal disc-derived wing morphogenesis (IMP); lipid metabolic process (IMP); lipid particle transport along microtubule (IMP); lipid storage (IEP); lipid transport (IEP); negative regulation of lipid catabolic process (IMP); regulation of transport (IMP); sequestering of triglyceride (IMP)
GO component: cytoplasm (IEA); lipid particle (IDA); microtubule associated complex (IDA)
Domains: Perilipin

The entry described above is Lsd-2, Lipid storage droplet-2 (Drosophila melanogaster).